TNFRSF1B: innate immunity interactions
Curated in InnateDB. Organism: Homo sapiens.

- TNF physically associates with TNFRSF1B (physical association; TNF DNA). solid phase assay, PMID 7852363